Reaction: NADH (MNXM10) + 2 H(+) (MNXM1) + pentanoate (MNXM3382) = pentanal (MNXM730613) + NAD(+) (MNXM8) + H2O (WATER)
Mass and charge balanced.
Compounds:
- NADH (MNXM10; chebi:57945), C21H27N7O14P2, charge -2, SMILES NC(=O)C1=CN([C@@H]2O[C@H](COP(=O)([O-])OP(=O)([O-])OC[C@H]3O[C@@H](N4C=NC5=C4N=CN=C5N)[C@H](O)[C@@H]3O)[C@@H](O)[C@H]2O)C=CC1
- H(+) (MNXM1; mnx:PROTON), H, charge 1, SMILES [H+]
- pentanoate (MNXM3382; chebi:31011), C5H9O2, charge -1, SMILES CCCCC(=O)[O-]
- pentanal (MNXM730613; chebi:84069), C5H10O, charge 0, SMILES CCCCC=O
- NAD(+) (MNXM8; chebi:57540), C21H26N7O14P2, charge -1, SMILES NC(=O)C1=CC=C[N+]([C@@H]2O[C@H](COP(=O)([O-])OP(=O)([O-])OC[C@H]3O[C@@H](N4C=NC5=C4N=CN=C5N)[C@H](O)[C@@H]3O)[C@@H](O)[C@H]2O)=C1
- H2O (WATER; mnx:WATER), H2O, charge 0, SMILES [H]O[H]

The same reaction in each source database:
- Rhea: pentanal + NAD(+) + H2O = pentanoate + NADH + 2 H(+)
- SABIO-RK: NAD+ + H2O + Pentanal = NADH + H+ + Pentanoate
- ModelSEED: H2O + NAD + pentanal = NADH + 2 H+ + Valerate

Names: aldehyde dehydrogenase [NAD(P)+]; ALDEHYDE-DEHYDROGENASE-NADORNOP+-RXN.c.metaexp.CPD-9053_NAD_NADH_VALERATE; ALDH; aldehyde dehydrogenase (pentanal, NAD); aldehyde:NAD(P)+ oxidoreductase; aminobutyraldehyde dehydrogenase; succinate-semialdehyde dehydrogenase (NAD(+)); aldehyde dehydrogenase (NAD(+)); aldehyde dehydrogenase [NAD(P)(+)]
EC numbers: 1.2.1.19 (aminobutyraldehyde dehydrogenase); 1.2.1.24 (succinate-semialdehyde dehydrogenase (NAD(+))); 1.2.1.3 (aldehyde dehydrogenase (NAD(+))); 1.2.1.5 (aldehyde dehydrogenase [NAD(P)(+)])
Source identifiers: Rhea 69092, SABIO-RK 6930, ModelSEED rxn09972
MetaNetX MNXR152954
